Pathway figure: Model for the mechanisms with which the HOG pathway controls gene expression via Sko1p
Paper: Osmotic Stress Signaling and Osmoadaptation in Yeasts. Stefan Hohmann. Microbiol Mol Biol Rev. 2002 Jun;66(2):300-372. PMC120784, F6
Candidate Homo sapiens genes, from OCR of the figure and alias matching: TPK1

Caption: Model for the mechanisms with which the HOG pathway controls gene expression via Sko1p. Protein kinase A activity stimulates nuclear localization; some redistribution of Sko1/Acr1p to the cytosol is only observed under severe osmotic stress. Sko1/Acr1p may also have an activating function in addition to its demonstrated role as a repressor.
